SynGO synapse annotation of Sv2b
Organism: Rattus norvegicus
Type: Gene Ontology causal activity model
Rationale: SV2B immunoreactivity in immune-EM sections is present in glutamatergic but not GABAergic axon terminals. Immunoisolated SV preparations show SV2B co-IP with vGluT1/2 but not VGAT-SVs. -Based on the known transmembrane topology of the protein, the "integral component of ... membrane" term was chosen. 19/01/2021 Dnyanada: PMID: 31959215 added to this annotation uses immunoEM data to demonstrate localisation of SV2 to synaptic vesicles. As the paper does not comment on which of the SV2 isoforms the antibody is specific for, it was added to the additional literature field for all SV2 CC annotations.. Experimental description: M&M: Adult male Sprague-Dawley rats (190-220 g; Charles River, Milan, Italy) were used.

Annotated activities:
1. activity of Sv2b [direct assay, immunodetection assay: PMID 22275882]
   occurs in: synaptic vesicle membrane (part of glutamatergic synapse (part of cerebral cortex)) [PMID 22275882]

Gene products: Sv2b